Biosynthetic pathway of adenosylcobalamin and the modules that were designed for this study
Multivariate modular metabolic engineering and medium optimization for vitamin B12 production by Escherichia coli. Feitao Chen, et al. Synth Syst Biotechnol. 2024 Sep;9(3). PMC11021867, F1

The biosynthetic pathway of adenosylcobalamin and the modules that were designed for this study. The olive-labeled genes denote the HBAD module, the blue-labeled genes denote the Cby module, the purple-labeled genes denote the Cbi module, and the brown-labeled genes indicate the native biosynthetic pathway in E. coli
